Type: protein
Organism: Homo sapiens

Targets:
[this protein] up-regulates the quantity of citrate(3-) (small molecule) by chemical modification. PMID 3013232
[this protein] down-regulates the quantity of acetyl-CoA (small molecule) by chemical modification. PMID 3013232
[this protein] down-regulates the quantity of oxaloacetate(2-) (small molecule) by chemical modification. PMID 3013232

Regulator: CS
Identifier: O75390
Protein name: Citrate synthase, mitochondrial